Organism: Arabidopsis thaliana
Source: AraCyc 15.0

Reaction steps:
1. an alkenyl-glucosinolate + H2O => a thiohydroximate-O-sulfate with a terminal alkene + D-glucopyranose (EC 3.2.1.147)
   no enzyme is linked to this step in the database
2. a thiohydroximate-O-sulfate with a terminal alkene => an epithionitrile + sulfate + H+ (EC 4.99.1)
   enzyme: epithiospecifier protein, encoded by AT1G54040.2; cofactors: Fe2+; evidence: experimental
3. an aliphatic glucosinolate + H2O => a thiohydroximate-O-sulfate + D-glucopyranose (EC 3.2.1.147)
   no enzyme is linked to this step in the database
4. a thiohydroximate-O-sulfate => a nitrile + sulfate + S0 + H+ (EC 4.99.1)
   enzyme: nitrile-specifier protein, encoded by AtNSP2 (AT2G33070.3), AtNSP1 (AT3G16400.1), AtNSP4 (AT3G16410.1), AtNSP3 (AT3G16390.1), AtNSP5 (AT5G48180.1); evidence: experimental, PMID 18987211
   enzyme: AT3G07720.1, encoded by AT3G07720.1; evidence: computational
   enzyme: epithiospecifier protein, encoded by AT1G54040.2; cofactors: Fe2+; evidence: experimental, PMID 11752388
5. a glucosinolate + H2O => a thiohydroximate-O-sulfate + D-glucopyranose (EC 3.2.1.147)
   enzyme: AT5G48375, encoded by AT5G48375.1
   enzyme: myrosinase, encoded by TGG2 (AT5G25980.2); evidence: experimental, PMID 16640593
   enzyme: myrosinase, encoded by TGG1 (AT5G26000.1); Km a glucosinolate 45 µM; evidence: experimental, PMID 19703694, 16640593. Note: Among the four functional myrosinase genes in the Arabidopsis genome, TGG1 is primarily expressed in leaves, whereas TGG4 and TGG5 are expressed specifically in roots. cDNAs of TGG1, TGG4 and TGG5 were heterologously expressed in yeast Pichia pastoris. The enzyme activities were assayed using the glucosinolate sinigrin as substrate [PMID 19703694]. The enzyme efficiencies of TGG1, TGG4 and TGG5 were similar, with the Kcat/Km values of 53, 48 and 85 s^-1mM^-1, respectively.
   enzyme: myrosinase, encoded by TGG5 (AT1G51470.1); Km a glucosinolate 547 µM; evidence: experimental, PMID 19703694. Note: Among the four functional myrosinase genes in the Arabidopsis genome, TGG1 is primarily expressed in leaves, whereas TGG4 and TGG5 are expressed specifically in roots. cDNAs of TGG1, TGG4 and TGG5 were heterologously expressed in yeast Pichia pastoris. The enzyme activities were assayed using the glucosinolate sinigrin as substrate. The enzyme efficiencies of TGG1, TGG4 and TGG5 were similar, with the Kcat/Km values of 53, 48 and 85 s^-1mM^-1, respectively.
   enzyme: myrosinase, encoded by TGG4 (AT1G47600.1); Km a glucosinolate 245 µM; evidence: experimental, PMID 19703694. Note: Among the four functional myrosinase genes in the Arabidopsis genome, TGG1 is primarily expressed in leaves, whereas TGG4 and TGG5 are expressed specifically in roots. cDNAs of TGG1, TGG4 and TGG5 were heterologously expressed in yeast Pichia pastoris. The enzyme activities were assayed using the glucosinolate sinigrin as substrate. The enzyme efficiencies of TGG1, TGG4 and TGG5 were similar, with Kcat/Km values of 53, 48 and 85 s^-1mM^-1, respectively.
   enzyme: thioglucosidase, encoded by AT1G51490.1; evidence: computational
6. a thiohydroximate-O-sulfate => an isothiocyanate + sulfate + H+ (spontaneous)

Genes (13): ESP, NSP2, NSP1, AT3G07720, NSP4, NSP3, NSP5, TGG3, TGG2, TGG1, BGLU35, BGLU34, BGLU36

Pathway name: glucosinolate activation

Identifier: PWY-5267
Synonyms: glucosinolate breakdown; glucosinolate hydrolysis; glucosinolate activation; glucosinolate degradation
Pathway class: Metabolic Clusters; Glucosinolate Activation
Evidence: experimental
References: PMID 15860423, 16406306, 11752388, 16640593

Summary:
Glucosinolates are 1-thio-beta-D-glucosides. They are found prominently in the order Capparales, which includes cabbage, mustard, oilseed rape, broccoli, and the model plant Arabidopsis. In addition to be responsible for the typical sharp taste and odor of many glucosinolate-producing plants, glucosinolates play an important role in plant defense. In plant herbivore defense, glucosinolates are hydrolyzed and broken down to toxic compounds by the myrosinase system. Myrosinases are S-glycosidases. They are the only known S-glycosidases. Isothiocynate, automatically formed from the myrosinase product thiohydroximate-O-sulfate, is bioactive. It has been shown to have antimicrobial and insecticidal activities. In the presence of an epithiospecifier protein (ESP), thiohydroximate-O-sulfate is converted to bioactive nitrile or epithionitrile depends on the structure of the glucosinolate[PMID 11752388]. For alkenyl glucosinolates possessing a terminal alkene group, epithionitriles are formed, whereas simple nitriles are formed for other glucosinolates. In the absence of ESP, as in some Capparales species, isothiocynates are the only breakdown products[PMID 11752388]. Glucosinolates and myrosinases are stored in different compartments. Only upon tissue damage, such as feeding by herbivores, the two systems are brought into contact resulting in glucosinolate breakdown.
